ZDB-PUB-180510-2 pappaa and visually guided behavior
Organism: Danio rerio
Type: Gene Ontology causal activity model

Activities in causal order:
1. metallopeptidase activity, enabled by pappaa [evidence: GO_REF:0000043]
   is causally upstream of or within step 2 (insulin-like growth factor receptor signaling pathway) [mutant phenotype: PMID 29739870]

2. insulin-like growth factor receptor signaling pathway
   part of: presynapse organization [PMID 29739870]

3. presynapse organization
   occurs in: retinal cone cell [PMID 29739870]
   is causally upstream of visual behavior [mutant phenotype: PMID 29739870]

Gene products: pappaa